8-(dicyclopropylmethyl)-1,3-dipropylxanthine
Cavia porcellus, Comparative Toxicogenomics Database, MeSH C067197

Interactions in context:
- 8-(dicyclopropylmethyl)-1,3-dipropylxanthine binds to and results in decreased activity of ADORA1 protein (PMID 8355252)
